3-oxotetradecanoyl-acp (cpd11491) in ModelSEED biochemistry

formula C25H46N2O9PRS, charge -2, mass 581.0; SMILES *[NH2+][C@@H](COP(=O)([O-])OCC(C)(C)[C@@H](O)C(=O)NCCC(=O)NCCSC(=O)CC(=O)CCCCCCCCCCC)C(*)=O

Synonyms: 3-Oxotetradecanoyl-[acp]; 3-Oxotetradecanoyl-[acyl-carrier protein]; 3-oxo-myristoyl-ACPs; 3-oxomyristoyl-[RedL polyketide synthase]; 3-oxotetradecanoyl-[ACP]; O-(S-3-oxomyristoylpantetheine-4'-phosphoryl)-L-serine(1-) residue; O-(S-3-oxotetradecanoylpantetheine-4'-phosphoryl)-L-serine residue; O-(S-3-oxotetradecanoylpantetheine-4'-phosphoryl)-L-serine(1-) residue

KEGG C05759; MetaCyc 3-oxo-myristoyl-ACPs, CPD1A0-6185; ChEBI 78473; BiGG 3omrsACP

Formed in:
- NADP + HMA <=> NADPH + 3-oxotetradecanoyl-acp (rxn05342, EC 1.1.1.100, 2.3.1.85)
- Dodecanoyl-ACP + Malonyl-acyl-carrierprotein- <=> CO2 + 3-oxotetradecanoyl-acp + ACP (rxn05345, EC 2.3.1.179, 2.3.1.180)
- H+ + Malonyl-CoA + Dodecanoyl-ACP <=> CoA + CO2 + 3-oxotetradecanoyl-acp (rxn25741, EC 2.3.1.41)
- Lauroyl-CoA + Malonyl-acyl-carrierprotein- <=> CoA + CO2 + 3-oxotetradecanoyl-acp (rxn51763)
- Malonyl-acyl-carrierprotein- + a dodecanoyl-[RedQ acyl-carrier protein] <=> CO2 + 3-oxotetradecanoyl-acp + a holo-[RedQ acyl-carrier protein] (rxn58105)
Consumed in:
- NADPH + H+ + 3-oxotetradecanoyl-acp <=> NADP + 3-hydroxytetradecanoyl-acp (rxn12943)
- H2O + 3-oxotetradecanoyl-acp <=> H+ + ACP + 3-oxo-myristate (rxn43089)
- NADPH + H+ + 3-oxotetradecanoyl-acp <=> NADP + (3R)-hydroxytetradecanoyl-[ACP] (rxn51455)
- Glycine + 3-oxotetradecanoyl-acp <=> H2O + CO2 + 5-undecyl-1,2-dihydropyrrol-3-one + a RedL polyketide synthase (rxn57488)